Compound: Aculeacin A
KEGG compound C01776

Properties:
  Formula: C51H82N8O17
  Exact mass: 1078.5798
  Mol weight: 1079.24

Cross-references:
  CAS: 58814-86-1
  PubChem: 4907
  KNApSAcK: C00016077
